Organism: Staphylococcus aureus (strain MRSA252)

Member: Fructose-1,6-bisphosphatase class 3, gene fbp (SAR2596), UniProt Q6GDS9, EC 3.1.3.11
  beta-D-fructose 1,6-bisphosphate + H2O = beta-D-fructose 6-phosphate + phosphate [RHEA:11064]
  Cofactors: Mn(2+)
  Evidence for the pathway: by sequence model
Member: Phosphoenolpyruvate carboxykinase (ATP), gene pckA (SAR1871), UniProt Q6GFR5, EC 4.1.1.49
  oxaloacetate + ATP = phosphoenolpyruvate + ADP + CO2 [RHEA:18617]
  Cofactors: Mn(2+)
  Location: Cytoplasm
  Evidence for the pathway: by sequence model
Member: Glucose-6-phosphate isomerase, gene pgi (SAR0924), UniProt Q6GIC6, EC 5.3.1.9
  alpha-D-glucose 6-phosphate = beta-D-fructose 6-phosphate [RHEA:11816]
  Location: Cytoplasm
  Function: Catalyzes the reversible isomerization of glucose-6-phosphate to fructose-6-phosphate.
  Evidence for the pathway: by sequence model
Member: Triosephosphate isomerase, gene tpiA (SAR0830), UniProt Q6GIL6, EC 5.3.1.1
  D-glyceraldehyde 3-phosphate = dihydroxyacetone phosphate [RHEA:18585]
  Location: Cytoplasm
  Function: Involved in biofilm formation (PubMed:11425708). It also plays an instrumental role in adherence and invasion of the bacteria into the host cell (PubMed:22003920). Catalyzes stereospecifically the conversion of dihydroxyacetone phosphate (DHAP) to D-glyceraldehyde-3-phosphate (G3P). It binds plasminogen.
  Evidence for the pathway: by sequence model

Pathway: gluconeogenesis (carbohydrate biosynthesis) in Staphylococcus aureus (strain MRSA252).
